Olfr1395 (MGI:MGI:3031229)
Organism: Mus musculus
Type: Gene Ontology causal activity model

Annotated activities:
- Or2t26 acts causally upstream of or within sensory perception of smell [sequence alignment: PMID 14611657]
- Or2t26 acts causally upstream of or within G protein-coupled receptor signaling pathway [sequence alignment: PMID 14611657]
- Or2t26 has olfactory receptor activity [sequence alignment: PMID 14611657]
Other statements:
- Or2t26 (located in membrane) [sequence alignment: PMID 14611657]